Biological pathways that engage TDP1 and TDP2
Tyrosyl–DNA phosphodiesterases: rescuing the genome from the risks of relaxation. Ajinkya S Kawale, et al. Nucleic Acids Res. 2018 Jan 25;46(2):520-537. PMC5778467, F7

Biological pathways that engage TDP1 and TDP2. (A) Canonical role in the repair of Top I cleavage complexes. DNA damage-induced stalling of Top I leads to the formation of a single-strand break with a covalent linkage between the active site tyrosine of Top I and the 3′-end of the DNA. Upon Top I proteolysis, TDP1, in conjunction with PARP1, resolves the tyrosyl–DNA phosphodiester bond leaving a 3′-phosphate which is further processed by PNKP to a 3′-OH. The SSB ends are subsequently ligated by LigIIIα in the presence of XRCC1. (B) Stalled Top I complexes can also form during the DNA synthesis phase. Collision of these complexes with the approaching replication fork can produce one-ended DSBs with a 3′-Top I peptide fragment. These breaks are processed by TDP1 in conjunction with PNKP and PARP1 and are then shunted to the HR pathway. (C) TDP1 in DSB repair. Radiation and radiomimetic agents produce double-strand breaks with modified ends, a significant fraction of which bear 3′-PG termini. These DSBs are repaired by the NHEJ machinery. TDP1 can resolve these 3′-PG termini which are further processed by PNKP to a 3′-OH. In addition, TDP1 may also suppress insertions by mutagenic polymerases during NHEJ. The ends are subsequently ligated by XRCC4-LigIV complex in the presence of XLF. The 3′-PG resolution can be alternatively carried out by other nucleases such as Artemis. (D) Stalled Top II complexes formed due to aberrant Top II activity are repaired by TDP2. Upon Top II proteolysis, TDP2 removes the 5′-phosphotyrosyl Top II peptide leaving a 5′-phosphate-ended DSB which is a substrate for NHEJ-mediated DSB repair.

Text mining of the figure suggests these Homo sapiens genes: TDP1, PNKP, PARP1, TDP2, SSB, XRCC1
